Recon3D: Heparan sulfate degradation
Organism: Homo sapiens
27 reactions and 6 genes.

1. Heparan Sulfate Proteoglycan Protease, Lysosomal (Endosome) (HSPASEly), EC 1.1.1.62
   H2O + Heparan Sulfate Proteoglycan => Protein-Linked Serine Residue (Glycosaminoglycan Attachment Site) + Heparan Sulfate, Free Chain  (lysosome)
   Evidence: PMID 12782143, 8993162
   Note: Note that this reaction occurs in the endosome during endocytosis, but has been compartmentalized as lysosomal. NCD

2. N-Acetylglucosamine-6-Sulfatase, Lysosomal (S6TASE1ly), EC 3.1.6.14
   H2O + Heparan Sulfate, Free Chain <=> H+ + Sulfate + Heparan Sulfate, Degradation Product 1  (lysosome)
   Genes: GNS
   Evidence: PMID 3196333, 3689314, 3689315

3. Heparan-N-Sulfatase, Lysosomal (HS1ly), EC 3.10.1.1
   H2O + Heparan Sulfate, Degradation Product 1 => H+ + Sulfate + Heparan Sulfate, Degradation Product 2  (lysosome)
   Genes: SGSH
   Evidence: PMID 7493035, 8993162, 9405287

4. Heparan-Glucosaminide N-Acetyltransferase, Lysosomal (HSAT1ly), EC 2.3.1.78
   Acetyl Coenzyme A [cytosol] + Heparan Sulfate, Degradation Product 2 [lysosome] => CoA [cytosol] + H+ [lysosome] + Heparan Sulfate, Degradation Product 3 [lysosome]
   Evidence: PMID 15591281, 8993162
   Note: The proton is located in the lysosome since it comes from oxidation of the NH3+ group in glucosamine. This reaction assumes that the other proton liberated from glucosamine reduces coa in the cytosol. NCD

5. Alpha-N-Acetylglucosaminidase, Lysosomal (GLCNACASE1ly), EC 3.2.1.50
   H2O + Heparan Sulfate, Degradation Product 3 => N-Acetyl-D-Glucosamine + Heparan Sulfate, Degradation Product 4  (lysosome)
   Genes: NAGLU
   Evidence: PMID 1783617, 8776591, 8993162

6. Alpha-L-Iduronidase, Lysosomal (IDOAASE1ly), EC 3.2.1.76
   H2O + Heparan Sulfate, Degradation Product 4 => Heparan Sulfate, Degradation Product 5 + L-Iduronate  (lysosome)
   Genes: IDUA
   Evidence: PMID 1946389, 2470345

7. N-Acetylglucosamine-6-Sulfatase, Lysosomal (S6TASE2ly), EC 3.1.6.14
   H2O + Heparan Sulfate, Degradation Product 5 <=> H+ + Sulfate + Heparan Sulfate, Degradation Product 6  (lysosome)
   Genes: GNS
   Evidence: PMID 3196333, 3689314, 3689315

8. Heparan-N-Sulfatase, Lysosomal (HS2ly), EC 3.10.1.1
   H2O + Heparan Sulfate, Degradation Product 6 => H+ + Sulfate + Heparan Sulfate, Degradation Product 7  (lysosome)
   Genes: SGSH
   Evidence: PMID 7493035, 8993162, 9405287

9. Heparan-Glucosaminide N-Acetyltransferase, Lysosomal (HSAT2ly), EC 2.3.1.78
   Acetyl Coenzyme A [cytosol] + Heparan Sulfate, Degradation Product 7 [lysosome] => CoA [cytosol] + H+ [lysosome] + Heparan Sulfate, Degradation Product 8 [lysosome]
   Evidence: PMID 15591281, 8993162
   Note: The proton is located in the lysosome since it comes from oxidation of the NH3+ group in glucosamine. This reaction assumes that the other proton liberated from glucosamine reduces coa in the cytosol. NCD

10. Alpha-N-Acetylglucosaminidase, Lysosomal (GLCNACASE2ly), EC 3.2.1.50
   H2O + Heparan Sulfate, Degradation Product 8 => N-Acetyl-D-Glucosamine + Heparan Sulfate, Degradation Product 9  (lysosome)
   Genes: NAGLU
   Evidence: PMID 1783617, 8776591, 8993162

11. Beta-Glucuronidase, Lysosomal (GLCAASE1ly), EC 3.2.1.31
   H2O + Heparan Sulfate, Degradation Product 9 => D-Glucuronate + Heparan Sulfate, Degradation Product 10  (lysosome)
   Genes: GUSB
   Evidence: PMID 3468507, 3924735, 3987656

12. N-Acetylglucosamine-3-Sulfatase, Lysosomal (S3TASE1ly), EC 3.1.6.15
   H2O + Heparan Sulfate, Degradation Product 10 <=> H+ + Sulfate + Heparan Sulfate, Degradation Product 11  (lysosome)
   Evidence: PMID 7396957, 8993162

13. N-Acetylglucosamine-6-Sulfatase, Lysosomal (S6TASE3ly), EC 3.1.6.14
   H2O + Heparan Sulfate, Degradation Product 11 <=> H+ + Sulfate + Heparan Sulfate, Degradation Product 12  (lysosome)
   Genes: GNS
   Evidence: PMID 3196333, 3689314, 3689315

14. Heparan-N-Sulfatase, Lysosomal (HS3ly), EC 3.10.1.1
   H2O + Heparan Sulfate, Degradation Product 12 => H+ + Sulfate + Heparan Sulfate, Degradation Product 13  (lysosome)
   Genes: SGSH
   Evidence: PMID 7493035, 8993162, 9405287

15. Heparan-Glucosaminide N-Acetyltransferase, Lysosomal (HSAT3ly), EC 2.3.1.78
   Acetyl Coenzyme A [cytosol] + Heparan Sulfate, Degradation Product 13 [lysosome] => CoA [cytosol] + H+ [lysosome] + Heparan Sulfate, Degradation Product 14 [lysosome]
   Evidence: PMID 15591281, 8993162
   Note: The proton is located in the lysosome since it comes from oxidation of the NH3+ group in glucosamine. This reaction assumes that the other proton liberated from glucosamine reduces coa in the cytosol. NCD

16. Alpha-N-Acetylglucosaminidase, Lysosomal (GLCNACASE3ly), EC 3.2.1.50
   H2O + Heparan Sulfate, Degradation Product 14 => N-Acetyl-D-Glucosamine + Heparan Sulfate, Degradation Product 15  (lysosome)
   Genes: NAGLU
   Evidence: PMID 1783617, 8776591, 8993162

17. Iduronate-2-Sulfatase, Lysosomal (S2TASE1ly), EC 3.1.6.13
   H2O + Heparan Sulfate, Degradation Product 15 => H+ + Sulfate + Heparan Sulfate, Degradation Product 16  (lysosome)
   Genes: IDS or IDS
   Evidence: PMID 2122463, 8244397, 8530090, 8993162

18. Alpha-L-Iduronidase, Lysosomal (IDOAASE2ly), EC 3.2.1.76
   H2O + Heparan Sulfate, Degradation Product 16 => L-Iduronate + Heparan Sulfate, Degradation Product 17  (lysosome)
   Genes: IDUA
   Evidence: PMID 1946389, 2470345

19. N-Acetylglucosamine-3-Sulfatase, Lysosomal (S3TASE2ly), EC 3.1.6.15
   H2O + Heparan Sulfate, Degradation Product 17 <=> H+ + Sulfate + Heparan Sulfate, Degradation Product 18  (lysosome)
   Evidence: PMID 7396957, 8993162

20. Heparan-N-Sulfatase, Lysosomal (HS4ly), EC 3.10.1.1
   H2O + Heparan Sulfate, Degradation Product 18 => H+ + Sulfate + Heparan Sulfate, Degradation Product 19  (lysosome)
   Genes: SGSH
   Evidence: PMID 7493035, 8993162, 9405287

21. Heparan-Glucosaminide N-Acetyltransferase, Lysosomal (HSAT4ly), EC 2.3.1.78
   Acetyl Coenzyme A [cytosol] + Heparan Sulfate, Degradation Product 19 [lysosome] => CoA [cytosol] + H+ [lysosome] + Heparan Sulfate, Degradation Product 20 [lysosome]
   Evidence: PMID 15591281, 8993162
   Note: The proton is located in the lysosome since it comes from oxidation of the NH3+ group in glucosamine. This reaction assumes that the other proton liberated from glucosamine reduces coa in the cytosol. NCD

22. Alpha-N-Acetylglucosaminidase, Lysosomal (GLCNACASE4ly), EC 3.2.1.50
   H2O + Heparan Sulfate, Degradation Product 20 => N-Acetyl-D-Glucosamine + Idoa2S-Beta-1,4-GlcNac(3S)-Alpha-1,4-Glca-Beta-1,3-Gal-Beta-1,3-Gal-Beta-1,4-Xylose  (lysosome)
   Genes: NAGLU
   Evidence: PMID 1783617, 8776591, 8993162

23. Iduronate-2-Sulfatase, Lysosomal (S2TASE2ly), EC 3.1.6.13
   H2O + Idoa2S-Beta-1,4-GlcNac(3S)-Alpha-1,4-Glca-Beta-1,3-Gal-Beta-1,3-Gal-Beta-1,4-Xylose => H+ + Sulfate + Idoa-Beta-1,4-GlcNac(3S)-Alpha-1,4-Glca-Beta-1,3-Gal-Beta-1,3-Gal-Beta-1,4-Xylose  (lysosome)
   Genes: IDS or IDS
   Evidence: PMID 2122463, 8244397, 8530090, 8993162

24. Alpha-L-Iduronidase, Lysosomal (IDOAASE3ly), EC 3.2.1.76
   H2O + Idoa-Beta-1,4-GlcNac(3S)-Alpha-1,4-Glca-Beta-1,3-Gal-Beta-1,3-Gal-Beta-1,4-Xylose => L-Iduronate + GlcNac(3S)-Alpha-1,4-Glca-Beta-1,3-Gal-Beta-1,3-Gal-Beta-1,4-Xylose  (lysosome)
   Genes: IDUA
   Evidence: PMID 1946389, 2470345

25. N-Acetylglucosamine-3-Sulfatase, Lysosomal (S3TASE3ly), EC 3.1.6.15
   H2O + GlcNac(3S)-Alpha-1,4-Glca-Beta-1,3-Gal-Beta-1,3-Gal-Beta-1,4-Xylose <=> H+ + Sulfate + GlcNac-Glca-(Gal)2-Xyl  (lysosome)
   Evidence: PMID 7396957, 8993162

26. Alpha-N-Acetylglucosaminidase, Lysosomal (GLCNACASE5ly), EC 3.2.1.50
   H2O + GlcNac-Glca-(Gal)2-Xyl => N-Acetyl-D-Glucosamine + Glca-Beta-1,3-Gal-Beta-1,3-Gal-Beta-1,4-Xylose  (lysosome)
   Genes: NAGLU
   Evidence: PMID 1783617, 8776591, 8993162

27. Degradation of Proteoglycan Linkage Region, Lysosomal (LINKDEG1ly)
   3 H2O + Glca-Beta-1,3-Gal-Beta-1,3-Gal-Beta-1,4-Xylose => 2 D-Galactose + D-Glucuronate + Aldehydo-D-Xylose  (lysosome)
   Evidence: PMID 8993162